Category: calcium
Organism: Homo sapiens
Source: HGNC, functional category of intercellular communication
Parent category: receptor

Members (2):
- CASR, GPRC6A